# Papillomaviridae major capsid protein L1
KEGG ortholog K19260
Symbol: L1

[Pathways]
* Human papillomavirus infection (map05165)

[Functional classification]
* KEGG Orthology (KO) > Brite Hierarchies > Protein families: signaling and cellular processes > Glycosaminoglycan binding proteins
* KEGG Orthology (KO) > Brite Hierarchies > Viral protein families > Viral proteins
* Glycosaminoglycan binding proteins > Heparan sulfate / Heparin > Microbial pathogens
* Viral proteins > dsDNA viruses > Human papillomavirus
* Virus entry [br03220.html] > Viral entry protein - human receptor protein interactions
* Virus entry [br03220.html] > Viral entry protein - non-protein receptor interactions

[References]
* Buck CB et al. The papillomavirus major capsid protein L1. Virology 445:169-74 (2013) PMID:23800545
* Varsani A et al. Chimeric human papillomavirus type 16 (HPV-16) L1 particles presenting the common neutralizing epitope for the L2 minor capsid protein of HPV-6 and HPV-16. J Virol 77:8386-93 (2003) PMID:12857908
